Cyclopentolate (INN)
KEGG drug D07759
Also called: Bell Pentolate (TN)

## Properties
Formula: C17H25NO3
Exact mass: 291.1834
Mol weight: 291.3853

## Efficacy
Mydriatic, Muscarinic acetylcholine receptor antagonist

## Pathways of the targets
Neuroactive ligand-receptor interaction (hsa04080)
Cholinergic synapse (hsa04725)

## Class
Neuropsychiatric agent
DG01491  Muscarinic cholinergic receptor antagonist

## Classification
Anatomical Therapeutic Chemical (ATC) classification > S SENSORY ORGANS > S01 OPHTHALMOLOGICALS > S01F MYDRIATICS AND CYCLOPLEGICS > S01FA Anticholinergics > S01FA04 Cyclopentolate
Drug groups > Neuropsychiatric agent > DG01491  Muscarinic cholinergic receptor antagonist > DG01141  Cyclopentolate
Target-based classification of drugs > G Protein-coupled receptors > Rhodopsin family > Acetylcholine (muscarinic) > CHRM

## Comment
Same as: C06932
ATC code: S01FA04
Chemical structure group: DG01141
Product (DG01141): D01002<JP/US>

## Cross-references
CAS: 512-15-2
PubChem: 51092051
ChEBI: 4024
LigandBox: D07759
NIKKAJI: J6.274J
